SLIT2 (Homo sapiens): relations recorded in Comparative Toxicogenomics Database
Gene-to-gene relations here were derived automatically, often by joining two papers through a shared chemical. They need not mean that one gene acts on the other.

SLIT2 controls expression of ABCB1; NCK1; NCK2.
SLIT2 has its expression controlled by NOG [PMID 27188386].
SLIT2 is affected by 17beta-estradiol [PMID 19484750, 32622090]; 2,3,7,8-tetrachlorodibenzodioxine [PMID 21296121, 32553695]; 2-methylcholine [PMID 21179406]; 3-Nitrobenzanthrone [PMID 34036453]; 5-aza-2'-deoxycytidine [PMID 19100240]; Aflatoxin B2 alpha [PMID 30157460]; N(alpha)-methyl-L-tryptophan [PMID 31054353]; O-methyleugenol [PMID 32234424]; Selenium [PMID 19244175]; afimoxifene [PMID 21233418]; aflatoxin B1 [PMID 20106945, 27153756, 30157460]; all-trans-retinoic acid [PMID 20530235, 23724009]; aristolochic acid A [PMID 30381256, 33212167]; atrazine [PMID 22378314]; belinostat [PMID 26272509]; benzo[a]pyrene [PMID 21871943, 27901495, 30157460]; benzo[a]pyrene diol epoxide I [PMID 19150397, 20018196, 20382639]; benzo[e]pyrene [PMID 30157460]; birabresib [PMID 35486664]; bisphenol A [PMID 22576693, 30816183, 34947998]; boron molecular entity [PMID 30684454]; carbamazepine [PMID 25979313]; cisplatin [PMID 21858171]; crocidolite asbestos [PMID 17331233]; cyclosporin A [PMID 20106945].
SLIT2 is affected by cytarabine [PMID 21198554]; deguelin [PMID 33512557]; dexamethasone [PMID 22733784, 25047013]; dimethylarsinous acid [PMID 23487506]; dorsomorphin [PMID 27188386]; doxorubicin [PMID 25896364, 29803840]; enniatin [PMID 36016515]; estrogen [PMID 21233418]; folic acid [PMID 21867686]; fulvestrant [PMID 31601247]; iron dichloride [PMID 35984750]; ketoconazole [PMID 36621641]; mercury dibromide [PMID 26272509, 27188386]; methapyrilene [PMID 30157460]; methylarsonous acid [PMID 20886546]; methylisothiazolinone [PMID 31629900]; methylmercury chloride [PMID 28001369]; nickel sulfate [PMID 22714537]; p-chloromercuribenzoic acid [PMID 26272509, 27188386]; panobinostat [PMID 26272509, 27188386]; paracetamol [PMID 25458485, 29067470, 33387578]; phenylmercury acetate [PMID 26272509, 27188386]; piroxicam [PMID 21858171]; pyrimidifen [PMID 33512557]; rotenone [PMID 33512557].
SLIT2 is affected by silicon dioxide [PMID 34973136]; sodium arsenite [PMID 22714537]; temozolomide [PMID 31758290]; testosterone [PMID 33359661]; thapsigargin [PMID 22378314]; thifluzamide [PMID 33512557]; trichostatin A [PMID 24935251, 26272509, 27188386]; tunicamycin [PMID 22378314, 29453283]; urethane [PMID 28818685]; valproic acid [PMID 17292431, 22045034, 23179753, 24383497, 24935251, 25979313 and 4 more]; vorinostat [PMID 26272509, 27188386]; zearalenone [PMID 28965971].